Subunit: MAFF
Organism: Homo sapiens

Complexes listed under this subunit:
- bZIP transcription factor complex, BATF2-MAFF: BATF2, MAFF [ComplexPortal; PMID 14755292, 23661758, 28186491]